Regulon: HutC regulon
Organism: Rhodococcus opacus B4
Source: RegPrecise 3
Regulator type: Transcription factor
Regulation mode: repressor
Size: 6 genes in 2 operons
Method: comparative genomics reconstruction; positions are relative to the first gene's start codon
Biological process: Histidine utilization
Effector: cis-Urocanic acid
Regulator family: GntR/Others
Regulator locus tag: ROP_47420
Regulog: HutC - Nocardiaceae

Regulated operons:
Operon gdh-hutC
  Site: AGTCCTGTATAGACAACCCC at -90 (score 4.7)
  gdh (ROP_47410): NAD-specific glutamate dehydrogenase (EC 1.4.1.2), large form
  hutC (ROP_47420): Histidine utilization repressor, GntR family
Operon COG1457-hutU-hutI-hutG
  Site: GGGGTTGTCTATACAGGACT at -134 (score 4.7)
  COG1457 (ROP_47400): Predicted histidine transporter, Purine-cytosine permease family
  hutU (ROP_47390): Urocanate hydratase (EC 4.2.1.49)
  hutI (ROP_47380): Imidazolonepropionase (EC 3.5.2.7)
  hutG (ROP_47370): Formiminoglutamase (EC 3.5.3.8)
